MNXR187844: reaction in the MetaNetX namespace

Reaction: a tetrahydrofolate (MNXM13027) + sarcosine (MNXM300) + 2 an oxidized electron-transfer flavoprotein (MNXM53428) = 2 a reduced electron-transfer flavoprotein (MNXM2229) + glycine (MNXM29)
Not balanced or not checked.
Compounds:
- a tetrahydrofolate (MNXM13027; metacycM:THF-GLU-N), C19H21N7O5*, charge -1, SMILES [*]C(=O)CC[C@H](NC(=O)C1=CC=C(NC[C@H]2CNC3=C(N2)C(=O)NC(N)=N3)C=C1)C(=O)[O-]
- sarcosine (MNXM300; chebi:57433), C3H7NO2, charge 0, SMILES C[NH2+]CC(=O)[O-]
- an oxidized electron-transfer flavoprotein (MNXM53428; metacycM:ETF-Oxidized), C13H10N4O2*, charge -1, SMILES [*]CN1C2=CC(C)=C(C)C=C2N=C2C(=O)[N-]C(=O)N=C21
- a reduced electron-transfer flavoprotein (MNXM2229; metacycM:ETF-Reduced), C13H13N4O2*, charge 0, SMILES [*]CN1C2=C(C=C(C)C(C)=C2)NC2=C1NC(=O)NC2=O
- glycine (MNXM29; chebi:57305), C2H5NO2, charge 0, SMILES [NH3+]CC(=O)[O-]
EC numbers: 1.5.8.-

The same reaction in each source database:
- ModelSEED rxn48169: 3 H+ + Sarcosine + 2 ETF-Oxidized + THF-GLU-N = Glycine + 2 ETF-Reduced
